MNXR119863: glycerol-3-phosphate 1-O-acyltransferase

Reaction: (9Z)-18-hydroxyoctadecenoyl-CoA (MNXM145831) + sn-glycerol 3-phosphate (MNXM66) = 1-(18-hydroxyoleoyl)-sn-glycrol 3-phosphate (MNXM147668) + CoA (MNXM727276)
Mass and charge balanced.
EC numbers: 2.3.1.15 (glycerol-3-phosphate 1-O-acyltransferase)

The same reaction in each source database:
- MetaCyc RXN-16117: 18-hydroxyoleoyl-CoA + sn-glycerol 3-phosphate => 1-(18-hydroxyoleoyl)-sn-glycrol 3-phosphate + coenzyme A
- ModelSEED rxn45107: Glycerol-3-phosphate + (9Z)-18-hydroxyoctadec-9-enoyl-CoA = CoA + 1-(18-hydroxyoleoyl)-2-lyso-phosphatidate
